Organism: Helicobacter pylori (strain J99 / ATCC 700824) (Campylobacter pylori J99)

Sub-pathway: ADP-L-glycero-beta-D-manno-heptose from D-glycero-beta-D-manno-heptose 7-phosphate
Step 1 of 4: Bifunctional protein HldE, gene hldE (jhp_0792), UniProt Q9ZKZ0, EC 2.7.1.167, 2.7.7.70
  D-glycero-beta-D-manno-heptose 7-phosphate + ATP = D-glycero-beta-D-manno-heptose 1,7-bisphosphate + ADP + H(+) [RHEA:27473]
  D-glycero-beta-D-manno-heptose 1-phosphate + ATP + H(+) = ADP-D-glycero-beta-D-manno-heptose + diphosphate [RHEA:27465]
  Evidence for the pathway: by sequence model
Step 2 of 4: D-glycero-beta-D-manno-heptose-1,7-bisphosphate 7-phosphatase, gene gmhB (jhp_0794), UniProt Q9ZKY8, EC 3.1.3.82
  D-glycero-beta-D-manno-heptose 1,7-bisphosphate + H2O = D-glycero-beta-D-manno-heptose 1-phosphate + phosphate [RHEA:28518]
  Cofactors: Mg(2+), Zn(2+)
  Location: Cytoplasm
  Function: Converts the D-glycero-beta-D-manno-heptose 1,7-bisphosphate intermediate into D-glycero-beta-D-manno-heptose 1-phosphate by removing the phosphate group at the C-7 position.
Step 3 of 4: Bifunctional protein HldE, gene hldE (jhp_0792), UniProt Q9ZKZ0, EC 2.7.1.167, 2.7.7.70
  D-glycero-beta-D-manno-heptose 7-phosphate + ATP = D-glycero-beta-D-manno-heptose 1,7-bisphosphate + ADP + H(+) [RHEA:27473]
  D-glycero-beta-D-manno-heptose 1-phosphate + ATP + H(+) = ADP-D-glycero-beta-D-manno-heptose + diphosphate [RHEA:27465]
  Evidence for the pathway: by sequence model

Pathway: ADP-L-glycero-beta-D-manno-heptose biosynthesis (nucleotide-sugar biosynthesis) in Helicobacter pylori (strain J99 / ATCC 700824) (Campylobacter pylori J99).
